SF3b complex

Organism: Homo sapiens

Subunits:
ATP-dependent RNA helicase DDX42 (DDX42, UniProt Q86XP3), EC 3.6.4.13. ATP-dependent RNA helicase. Binds to partially double-stranded RNAs (dsRNAs) in order to unwind RNA secondary structures. Unwinding is promoted in the presence of single-strand binding proteins. Mediates also RNA duplex formation thereby displacing the single-strand RNA binding protein. ATP and ADP modulate its activity: ATP binding and hydrolysis by DDX42 triggers RNA strand separation, whereas the ADP-bound form of the protein triggers annealing of complementary RNA strands. Involved in the survival of cells by interacting with TP53BP2 and thereby counteracting the apoptosis-stimulating activity of TP53BP2. Relocalizes TP53BP2 to the cytoplasm.
PHD finger-like domain-containing protein 5A (PHF5A, UniProt Q7RTV0). Acts as a transcriptional regulator by binding to the GJA1/Cx43 promoter and enhancing its up-regulation by ESR1/ER-alpha. Also involved in pre-mRNA splicing.
Splicing factor 3B subunit 1 (SF3B1, UniProt O75533). Subunit of the splicing factor SF3B required for 'A' complex assembly formed by the stable binding of U2 snRNP to the branchpoint sequence (BPS) in pre-mRNA. Sequence independent binding of SF3A/SF3B complex upstream of the branch site is essential, it may anchor U2 snRNP to the pre-mRNA. May also be involved in the assembly of the 'E' complex. Belongs also to the minor U12-dependent spliceosome, which is involved in the splicing of rare class of nuclear pre-mRNA intron.
Splicing factor 3B subunit 6 (SF3B6, UniProt Q9Y3B4). Necessary for the splicing of pre-mRNA. Directly contacts the pre-mRNA branch site adenosine for the first catalytic step of splicing. Enters the spliceosome and associates with the pre-mRNA branch site as part of the 17S U2 or, in the case of the minor spliceosome, as part of the 18S U11/U12 snRNP complex, and thus may facilitate the interaction of these snRNP with the branch sites of U2 and U12 respectively.
Splicing factor 3B subunit 2 (SF3B2, UniProt Q13435). Subunit of the splicing factor SF3B required for 'A' complex assembly formed by the stable binding of U2 snRNP to the branchpoint sequence (BPS) in pre-mRNA. Sequence independent binding of SF3A/SF3B complex upstream of the branch site is essential, it may anchor U2 snRNP to the pre-mRNA. May also be involved in the assembly of the 'E' complex. Belongs also to the minor U12-dependent spliceosome, which is involved in the splicing of rare class of nuclear pre-mRNA intron.
Splicing factor 3B subunit 3 (SF3B3, UniProt Q15393). Subunit of the splicing factor SF3B required for 'A' complex assembly formed by the stable binding of U2 snRNP to the branchpoint sequence (BPS) in pre-mRNA. Sequence independent binding of SF3A/SF3B complex upstream of the branch site is essential, it may anchor U2 snRNP to the pre-mRNA. May also be involved in the assembly of the 'E' complex. Belongs also to the minor U12-dependent spliceosome, which is involved in the splicing of rare class of nuclear pre-mRNA intron.
Splicing factor 3B subunit 4 (SF3B4, UniProt Q15427). Subunit of the splicing factor SF3B required for 'A' complex assembly formed by the stable binding of U2 snRNP to the branchpoint sequence (BPS) in pre-mRNA. Sequence independent binding of SF3A/SF3B complex upstream of the branch site is essential, it may anchor U2 snRNP to the pre-mRNA. May also be involved in the assembly of the 'E' complex. SF3B4 has been found in complex 'B' and 'C' as well. Belongs also to the minor U12-dependent spliceosome, which is involved in the splicing of rare class of nuclear pre-mRNA intron.
Splicing factor 3B subunit 5 (SF3B5, UniProt Q9BWJ5)